PFDN5: pathway-derived functional interactions
Reactome functional interaction network. Organism: Homo sapiens.

- PFDN5 is functionally linked, without direction, to [same complex, shared input] ACTB, TP73, TUBA1A, TUBA1C, TUBA3D, TUBA4A, TUBB1, TUBB2A, TUBB2B, TUBB3, TUBB4A, TUBB4B, TUBB6.
- PFDN5 is functionally linked, without direction, to [same complex] PFDN1, PFDN2, PFDN4, PFDN6, VBP1.
- PFDN5 is functionally linked, without direction, to [shared input] CCT2, CCT3, CCT4, CCT5, CCT6A, CCT7, CCT8, MYC, TCP1.